Aconitic Acid
Homo sapiens, Comparative Toxicogenomics Database, MeSH D000156

Interactions in context:
- DDIT3 protein inhibits the reaction [[Huang Qi co-treated with Coptidis rhizoma extract co-treated with Aconitic Acid co-treated with Centella asiatica extract] inhibits the reaction [[Sugars co-treated with TGFB1 protein] results in increased expression of ACTA2 mRNA]] (PMID 38282657)
- DDIT3 protein inhibits the reaction [[Huang Qi co-treated with Coptidis rhizoma extract co-treated with Aconitic Acid co-treated with Centella asiatica extract] inhibits the reaction [[Sugars co-treated with TGFB1 protein] results in increased expression of ACTA2 protein]] (PMID 38282657)
- [Huang Qi co-treated with Coptidis rhizoma extract co-treated with Aconitic Acid co-treated with Centella asiatica extract] inhibits the reaction [[Sugars co-treated with TGFB1 protein] results in increased expression of ACTA2 mRNA] (PMID 38282657)
- [Huang Qi co-treated with Coptidis rhizoma extract co-treated with Aconitic Acid co-treated with Centella asiatica extract] inhibits the reaction [[Sugars co-treated with TGFB1 protein] results in increased expression of ACTA2 protein] (PMID 38282657)
- MEG8 inhibits the reaction [[Huang Qi co-treated with Coptidis rhizoma extract co-treated with Aconitic Acid co-treated with Centella asiatica extract] inhibits the reaction [[Sugars co-treated with TGFB1 protein] results in increased expression of ACTA2 mRNA]] (PMID 38282657)
- MEG8 inhibits the reaction [[Huang Qi co-treated with Coptidis rhizoma extract co-treated with Aconitic Acid co-treated with Centella asiatica extract] inhibits the reaction [[Sugars co-treated with TGFB1 protein] results in increased expression of ACTA2 protein]] (PMID 38282657)
- DDIT3 protein inhibits the reaction [[Huang Qi co-treated with Coptidis rhizoma extract co-treated with Aconitic Acid co-treated with Centella asiatica extract] inhibits the reaction [[Sugars co-treated with TGFB1 protein] results in decreased expression of ATF3 mRNA]] (PMID 38282657)
- DDIT3 protein inhibits the reaction [[Huang Qi co-treated with Coptidis rhizoma extract co-treated with Aconitic Acid co-treated with Centella asiatica extract] inhibits the reaction [[Sugars co-treated with TGFB1 protein] results in decreased expression of ATF3 protein]] (PMID 38282657)
- [Huang Qi co-treated with Coptidis rhizoma extract co-treated with Aconitic Acid co-treated with Centella asiatica extract] inhibits the reaction [[Sugars co-treated with TGFB1 protein] results in decreased expression of ATF3 mRNA] (PMID 38282657)
- [Huang Qi co-treated with Coptidis rhizoma extract co-treated with Aconitic Acid co-treated with Centella asiatica extract] inhibits the reaction [[Sugars co-treated with TGFB1 protein] results in decreased expression of ATF3 protein] (PMID 38282657)
- MEG8 protein inhibits the reaction [[Huang Qi co-treated with Coptidis rhizoma extract co-treated with Aconitic Acid co-treated with Centella asiatica extract] inhibits the reaction [[Sugars co-treated with TGFB1 protein] results in decreased expression of ATF3 mRNA]] (PMID 38282657)
- MEG8 protein inhibits the reaction [[Huang Qi co-treated with Coptidis rhizoma extract co-treated with Aconitic Acid co-treated with Centella asiatica extract] inhibits the reaction [[Sugars co-treated with TGFB1 protein] results in decreased expression of ATF3 protein]] (PMID 38282657)
- DDIT3 protein inhibits the reaction [[Huang Qi co-treated with Coptidis rhizoma extract co-treated with Aconitic Acid co-treated with Centella asiatica extract] inhibits the reaction [[Sugars co-treated with TGFB1 protein] results in decreased expression of CELF2 protein]] (PMID 38282657)
- DDIT3 protein inhibits the reaction [[Huang Qi co-treated with Coptidis rhizoma extract co-treated with Aconitic Acid co-treated with Centella asiatica extract] inhibits the reaction [[Sugars co-treated with TGFB1 protein] results in increased expression of CELF2 mRNA]] (PMID 38282657)
- [Huang Qi co-treated with Coptidis rhizoma extract co-treated with Aconitic Acid co-treated with Centella asiatica extract] inhibits the reaction [[Sugars co-treated with TGFB1 protein] results in decreased expression of CELF2 protein] (PMID 38282657)
- [Huang Qi co-treated with Coptidis rhizoma extract co-treated with Aconitic Acid co-treated with Centella asiatica extract] inhibits the reaction [[Sugars co-treated with TGFB1 protein] results in increased expression of CELF2 mRNA] (PMID 38282657)
- MEG8 protein inhibits the reaction [[Huang Qi co-treated with Coptidis rhizoma extract co-treated with Aconitic Acid co-treated with Centella asiatica extract] inhibits the reaction [[Sugars co-treated with TGFB1 protein] results in decreased expression of CELF2 protein]] (PMID 38282657)
- MEG8 protein inhibits the reaction [[Huang Qi co-treated with Coptidis rhizoma extract co-treated with Aconitic Acid co-treated with Centella asiatica extract] inhibits the reaction [[Sugars co-treated with TGFB1 protein] results in increased expression of CELF2 mRNA]] (PMID 38282657)
- DDIT3 protein inhibits the reaction [[Huang Qi co-treated with Coptidis rhizoma extract co-treated with Aconitic Acid co-treated with Centella asiatica extract] inhibits the reaction [[Sugars co-treated with TGFB1 protein] results in decreased expression of CPEB4 mRNA]] (PMID 38282657)
- DDIT3 protein inhibits the reaction [[Huang Qi co-treated with Coptidis rhizoma extract co-treated with Aconitic Acid co-treated with Centella asiatica extract] inhibits the reaction [[Sugars co-treated with TGFB1 protein] results in decreased expression of CPEB4 protein]] (PMID 38282657)
- [Huang Qi co-treated with Coptidis rhizoma extract co-treated with Aconitic Acid co-treated with Centella asiatica extract] inhibits the reaction [[Sugars co-treated with TGFB1 protein] results in decreased expression of CPEB4 mRNA] (PMID 38282657)
- [Huang Qi co-treated with Coptidis rhizoma extract co-treated with Aconitic Acid co-treated with Centella asiatica extract] inhibits the reaction [[Sugars co-treated with TGFB1 protein] results in decreased expression of CPEB4 protein] (PMID 38282657)
- MEG8 protein inhibits the reaction [[Huang Qi co-treated with Coptidis rhizoma extract co-treated with Aconitic Acid co-treated with Centella asiatica extract] inhibits the reaction [[Sugars co-treated with TGFB1 protein] results in decreased expression of CPEB4 mRNA]] (PMID 38282657)
- MEG8 protein inhibits the reaction [[Huang Qi co-treated with Coptidis rhizoma extract co-treated with Aconitic Acid co-treated with Centella asiatica extract] inhibits the reaction [[Sugars co-treated with TGFB1 protein] results in decreased expression of CPEB4 protein]] (PMID 38282657)
- DDIT3 protein inhibits the reaction [[Huang Qi co-treated with Coptidis rhizoma extract co-treated with Aconitic Acid co-treated with Centella asiatica extract] inhibits the reaction [[Sugars co-treated with TGFB1 protein] results in decreased expression of EDEM3 protein]] (PMID 38282657)
- DDIT3 protein inhibits the reaction [[Huang Qi co-treated with Coptidis rhizoma extract co-treated with Aconitic Acid co-treated with Centella asiatica extract] inhibits the reaction [[Sugars co-treated with TGFB1 protein] results in increased expression of EDEM3 mRNA]] (PMID 38282657)
- DDIT3 protein inhibits the reaction [[Huang Qi co-treated with Coptidis rhizoma extract co-treated with Aconitic Acid co-treated with Centella asiatica extract] inhibits the reaction [[Sugars co-treated with TGFB1 protein] results in increased expression of FN1 protein]] (PMID 38282657)
- DDIT3 protein inhibits the reaction [[Huang Qi co-treated with Coptidis rhizoma extract co-treated with Aconitic Acid co-treated with Centella asiatica extract] inhibits the reaction [[Sugars co-treated with TGFB1 protein] results in increased expression of LAMA1 protein]] (PMID 38282657)
- DDIT3 protein inhibits the reaction [[Huang Qi co-treated with Coptidis rhizoma extract co-treated with Aconitic Acid co-treated with Centella asiatica extract] inhibits the reaction [[Sugars co-treated with TGFB1 protein] results in increased expression of MIR377]] (PMID 38282657)
- DDIT3 protein inhibits the reaction [[Huang Qi co-treated with Coptidis rhizoma extract co-treated with Aconitic Acid co-treated with Centella asiatica extract] inhibits the reaction [[Sugars co-treated with TGFB1 protein] results in increased expression of MIR379]] (PMID 38282657)
- DDIT3 protein inhibits the reaction [[Huang Qi co-treated with Coptidis rhizoma extract co-treated with Aconitic Acid co-treated with Centella asiatica extract] inhibits the reaction [[Sugars co-treated with TGFB1 protein] results in increased expression of MIR494]] (PMID 38282657)
- DDIT3 protein inhibits the reaction [[Huang Qi co-treated with Coptidis rhizoma extract co-treated with Aconitic Acid co-treated with Centella asiatica extract] inhibits the reaction [[Sugars co-treated with TGFB1 protein] results in increased expression of MIR495]] (PMID 38282657)
- DDIT3 protein inhibits the reaction [[Huang Qi co-treated with Coptidis rhizoma extract co-treated with Aconitic Acid co-treated with Centella asiatica extract] inhibits the reaction [[Sugars co-treated with TGFB1 protein] results in increased phosphorylation of SMAD2 protein]] (PMID 38282657)
- DDIT3 protein inhibits the reaction [[Huang Qi co-treated with Coptidis rhizoma extract co-treated with Aconitic Acid co-treated with Centella asiatica extract] inhibits the reaction [[Sugars co-treated with TGFB1 protein] results in increased phosphorylation of SMAD3 protein]] (PMID 38282657)
- [Huang Qi co-treated with Coptidis rhizoma extract co-treated with Aconitic Acid co-treated with Centella asiatica extract] inhibits the reaction [[Sugars co-treated with TGFB1 protein] results in increased expression of DDIT3 mRNA] (PMID 38282657)
- [Huang Qi co-treated with Coptidis rhizoma extract co-treated with Aconitic Acid co-treated with Centella asiatica extract] inhibits the reaction [[Sugars co-treated with TGFB1 protein] results in increased expression of DDIT3 protein] (PMID 38282657)
- [Huang Qi co-treated with Coptidis rhizoma extract co-treated with Aconitic Acid co-treated with Centella asiatica extract] inhibits the reaction [[Sugars co-treated with TGFB1 protein] results in decreased expression of EDEM3 mRNA] (PMID 38282657)
- [Huang Qi co-treated with Coptidis rhizoma extract co-treated with Aconitic Acid co-treated with Centella asiatica extract] inhibits the reaction [[Sugars co-treated with TGFB1 protein] results in decreased expression of EDEM3 protein] (PMID 38282657)
- MEG8 protein inhibits the reaction [[Huang Qi co-treated with Coptidis rhizoma extract co-treated with Aconitic Acid co-treated with Centella asiatica extract] inhibits the reaction [[Sugars co-treated with TGFB1 protein] results in decreased expression of EDEM3 protein]] (PMID 38282657)
- MEG8 protein inhibits the reaction [[Huang Qi co-treated with Coptidis rhizoma extract co-treated with Aconitic Acid co-treated with Centella asiatica extract] inhibits the reaction [[Sugars co-treated with TGFB1 protein] results in increased expression of EDEM3 mRNA]] (PMID 38282657)
- MEG8 inhibits the reaction [[Huang Qi co-treated with Coptidis rhizoma extract co-treated with Aconitic Acid co-treated with Centella asiatica extract] inhibits the reaction [[Sugars co-treated with TGFB1 protein] results in increased expression of FN1 protein]] (PMID 38282657)
- [Huang Qi co-treated with Coptidis rhizoma extract co-treated with Aconitic Acid co-treated with Centella asiatica extract] inhibits the reaction [[Sugars co-treated with TGFB1 protein] results in increased expression of HSPA5 protein] (PMID 38282657)
- [Huang Qi co-treated with Coptidis rhizoma extract co-treated with Aconitic Acid co-treated with Centella asiatica extract] inhibits the reaction [[Sugars co-treated with TGFB1 protein] results in increased expression of LAMA1 protein] (PMID 38282657)
- MEG8 inhibits the reaction [[Huang Qi co-treated with Coptidis rhizoma extract co-treated with Aconitic Acid co-treated with Centella asiatica extract] inhibits the reaction [[Sugars co-treated with TGFB1 protein] results in increased expression of LAMA1 protein]] (PMID 38282657)
- [Huang Qi co-treated with Coptidis rhizoma extract co-treated with Aconitic Acid co-treated with Centella asiatica extract] inhibits the reaction [[Sugars co-treated with TGFB1 protein] results in increased expression of MEG8 mRNA] (PMID 38282657)
- MEG8 inhibits the reaction [[Huang Qi co-treated with Coptidis rhizoma extract co-treated with Aconitic Acid co-treated with Centella asiatica extract] inhibits the reaction [[Sugars co-treated with TGFB1 protein] results in increased phosphorylation of SMAD2 protein]] (PMID 38282657)
- MEG8 inhibits the reaction [[Huang Qi co-treated with Coptidis rhizoma extract co-treated with Aconitic Acid co-treated with Centella asiatica extract] inhibits the reaction [[Sugars co-treated with TGFB1 protein] results in increased phosphorylation of SMAD3 protein]] (PMID 38282657)
- MEG8 protein inhibits the reaction [[Huang Qi co-treated with Coptidis rhizoma extract co-treated with Aconitic Acid co-treated with Centella asiatica extract] inhibits the reaction [[Sugars co-treated with TGFB1 protein] results in increased expression of MIR377]] (PMID 38282657)
- MEG8 protein inhibits the reaction [[Huang Qi co-treated with Coptidis rhizoma extract co-treated with Aconitic Acid co-treated with Centella asiatica extract] inhibits the reaction [[Sugars co-treated with TGFB1 protein] results in increased expression of MIR379]] (PMID 38282657)
- MEG8 protein inhibits the reaction [[Huang Qi co-treated with Coptidis rhizoma extract co-treated with Aconitic Acid co-treated with Centella asiatica extract] inhibits the reaction [[Sugars co-treated with TGFB1 protein] results in increased expression of MIR494]] (PMID 38282657)
- MEG8 protein inhibits the reaction [[Huang Qi co-treated with Coptidis rhizoma extract co-treated with Aconitic Acid co-treated with Centella asiatica extract] inhibits the reaction [[Sugars co-treated with TGFB1 protein] results in increased expression of MIR495]] (PMID 38282657)
- [Huang Qi co-treated with Coptidis rhizoma extract co-treated with Aconitic Acid co-treated with Centella asiatica extract] inhibits the reaction [[Sugars co-treated with TGFB1 protein] results in increased expression of MIR377] (PMID 38282657)
- [Huang Qi co-treated with Coptidis rhizoma extract co-treated with Aconitic Acid co-treated with Centella asiatica extract] inhibits the reaction [[Sugars co-treated with TGFB1 protein] results in increased expression of MIR379] (PMID 38282657)
- [Huang Qi co-treated with Coptidis rhizoma extract co-treated with Aconitic Acid co-treated with Centella asiatica extract] inhibits the reaction [[Sugars co-treated with TGFB1 protein] results in increased expression of MIR494] (PMID 38282657)
- [Huang Qi co-treated with Coptidis rhizoma extract co-treated with Aconitic Acid co-treated with Centella asiatica extract] inhibits the reaction [[Sugars co-treated with TGFB1 protein] results in increased expression of MIR495] (PMID 38282657)
- [Huang Qi co-treated with Coptidis rhizoma extract co-treated with Aconitic Acid co-treated with Centella asiatica extract] inhibits the reaction [[Sugars co-treated with TGFB1 protein] results in increased phosphorylation of SMAD2 protein] (PMID 38282657)
- [Huang Qi co-treated with Coptidis rhizoma extract co-treated with Aconitic Acid co-treated with Centella asiatica extract] inhibits the reaction [[Sugars co-treated with TGFB1 protein] results in increased phosphorylation of SMAD3 protein] (PMID 38282657)
